(R)-noradrenaline biosynthesis in Homo sapiens (Human)

Class: Catecholamine biosynthesis

Sub-pathway: (R)-noradrenaline from dopamine
Step 1 of 1: Dopamine beta-hydroxylase, gene DBH, UniProt P09172, EC 1.14.17.1
  dopamine + 2 L-ascorbate + O2 => (R)-noradrenaline + 2 monodehydro-L-ascorbate radical + H2O [RHEA:19117] PMID:3443096, PMID:7961964, PMID:8546710
  Cofactors: Cu(2+)
  Location: [Soluble dopamine beta-hydroxylase]: Cytoplasmic vesicle, secretory vesicle lumen. Cytoplasmic vesicle, secretory vesicle, chromaffin granule lumen. Secreted. Cytoplasmic vesicle, secretory vesicle membrane; Single-pass type II membrane protein. Cytoplasmic vesicle, secretory vesicle, chromaffin granule membrane; Single-pass type II membrane protein
  Function: Catalyzes the hydroxylation of dopamine to noradrenaline (also known as norepinephrine), and is thus vital for regulation of these neurotransmitters.
  Evidence for the pathway: experimental (PMID:27148966, PMID:3443096, PMID:8546710)
